Organism: Homo sapiens

Complexes listed under this subunit:
1. [this subunit] x2 [PDB; PDB:8fay, PDB:3n5n]

Subunit: MUTYH